# FadR regulon

Organism: Klebsiella pneumoniae subsp. pneumoniae MGH 78578
Source: RegPrecise 3
Regulator type: Transcription factor
Regulation mode: activator (repressor)
Size: 14 genes in 12 operons
Method: comparative genomics reconstruction; positions are relative to the first gene's start codon

Regulated operons:
Operon yebV
  Site: AACTGGTCGTACCACAA at -42 (score 4.3)
  yebV (KPN_02352): hypothetical protein
Operon fadL
  Sites: ATCTGGTCAGACCTATA at -121 (score 4.7); CACTGGTCTGATTTCTT at -97 (score 4.7)
  fadL (KPN_02726): Long-chain fatty acid transport protein
Operon fadE
  Site: AAGTGGTCAGACCTCCT at -40 (score 4.5)
  fadE (KPN_00235): Acyl-CoA dehydrogenase, short-chain specific (EC 1.3.99.2)
Operon fadH
  Site: AACTCATCCGACCACAT at -44 (score 4.9)
  fadH (KPN_03510): 2,4-dienoyl-CoA reductase [NADPH] (EC 1.3.1.34)
Operon iclR
  Site: CACTCCTCCGATGAGTC at -10 (score 3.7)
  iclR (KPN_04398): Acetate operon transcriptional repressor, IclR family
Operon fabA
  Site: AACTGATCGGACTTGTT at -75 (score 4.5)
  fabA (KPN_00983): 3-hydroxydecanoyl-[acyl-carrier-protein] dehydratase (EC 4.2.1.60)
Operon fadB-fadA
  Site: ATCTGGTATGACCAGAT at -43 (score 5.1)
  fadB (KPN_04340): fatty oxidation complex, alpha subunit FadB
  fadA (KPN_04339): fatty oxidation complex, beta subunit FadA
Operon fadD
  Site: AACTGGTACGCTGAGTT at -55 (score 4.7)
  fadD (KPN_02322): Long-chain-fatty-acid--CoA ligase (EC 6.2.1.3)
Operon fadI-fadJ
  Site: ATCAGGTCAGACCACTT at -44 (score 5.1)
  fadI (KPN_02724): FadI component of anaerobic fatty acid oxidation complex
  fadJ (KPN_02723): FadJ component of anaerobic fatty acid oxidation complex
Operon fadM
  Site: AAGTGGTGTGACCTCTT at -54 (score 4.3)
  fadM (KPN_00405): Long-chain acyl-CoA thioesterase FadM (EC=3.1.2.-)
Operon fadR
  Site: CTCTGGTATGATGAGTG at -49 (score 4.2)
  fadR (KPN_02311): Transcriptional regulator for fatty acid degradation FadR, GntR family
Operon fabB
  Site: GTCTGATCGGACTTGTT at -83 (score 3.8)
  fabB (KPN_02713): 3-oxoacyl-(acyl carrier protein) synthase

Biological process: Fatty acid degradation
Effector: Palmitoyl-CoA; Oleoyl-CoA
Regulator family: GntR/Others
Regulator locus tag: KPN_02311
Regulog: FadR - Enterobacteriales
